gluconeogenesis

Organism: Saccharomyces cerevisiae S288C
Source: YeastCyc 27.5

Identifier: GLUCONEO-YEAST-PWY
Pathway class: Gluconeogenesis
Evidence: author statement, computational
References: PMID 9467897

Reaction steps:
1. (S)-malate + NAD+ => pyruvate + CO2 + NADH (EC 1.1.1.38; 1.1.1.39-RXN)
   enzyme: malate dehydrogenase, encoded by MAE1 (YKL029C); evidence: experimental, PMID 9603875
2. (S)-malate + NAD+ <=> oxaloacetate + NADH + H+ (EC 1.1.1.37; MALATE-DEH-RXN)
   enzyme: peroxisome malate dehydrogenase, encoded by MDH3 (YDL078C)
   enzyme: mitochondrial malate dehydrogenase, encoded by MDH1 (YKL085W)
   enzyme: cytosolic malate dehydrogenase, encoded by MDH2 (YOL126C)
3. hydrogencarbonate + pyruvate + ATP => H+ + oxaloacetate + ADP + phosphate (EC 6.4.1.1; PYRUVATE-CARBOXYLASE-RXN)
   enzyme: pyruvate carboxylase, encoded by PYC2 (YBR218C), PYC1 (YGL062W)
   follows step 1
4. oxaloacetate + ATP <=> CO2 + phosphoenolpyruvate + ADP (EC 4.1.1.49; PEPCARBOXYKIN-RXN)
   enzyme: phosphoenolpyruvate carboxylkinase, encoded by PCK1 (YKR097W)
   follows step 2
5. phosphoenolpyruvate + H2O <=> 2-phospho-D-glycerate (EC 4.2.1.11; 2PGADEHYDRAT-RXN)
   enzyme: phosphopyruvate hydratase, encoded by ENO2 (YHR174W), ENO1 (YGR254W)
   enzyme: phophopyruvate hydratase, encoded by ERR3 (YMR323W)
   enzyme: enolase, encoded by ERR2 (YPL281C), ERR1 (YOR393W)
6. 2-phospho-D-glycerate <=> 3-phospho-D-glycerate (EC 5.4.2.12; 3PGAREARR-RXN)
   no enzyme is linked to this step in the database
7. 3-phospho-D-glycerate + ATP <=> 3-phospho-D-glyceroyl-phosphate + ADP (EC 2.7.2.3; PHOSGLYPHOS-RXN)
   enzyme: 3-phosphoglycerate kinase, encoded by PGK1 (YCR012W)
8. 3-phospho-D-glyceroyl-phosphate + NADH + H+ <=> D-glyceraldehyde 3-phosphate + phosphate + NAD+ (EC 1.2.1.12; GAPOXNPHOSPHN-RXN)
   enzyme: glyceraldehyde-3-phosphate dehydrogenase, encoded by TDH1 (YJL052W), TDH3 (YGR192C)
   enzyme: glyceraldehyde 3-phosphate dehydrogenase, encoded by TDH2 (YJR009C)
9. glycerone phosphate + D-glyceraldehyde 3-phosphate <=> β-D-fructose 1,6-bisphosphate (EC 4.1.2.13; F16ALDOLASE-RXN)
   enzyme: aldolase, encoded by FBA1 (YKL060C)
10. β-D-fructose 1,6-bisphosphate + H2O => β-D-fructofuranose 6-phosphate + phosphate (EC 3.1.3.11; F16BDEPHOS-RXN)
   enzyme: fructose-1,6-bisphosphatase, encoded by FBP1 (YLR377C)
11. β-D-fructofuranose 6-phosphate <=> α-D-glucose 6-phosphate (EC 5.3.1.9; PGLUCISOM-RXN)
   enzyme: glucose-6-phosphate isomerase, encoded by PGI1 (YBR196C); evidence: experimental, PMID 4602031

Genes (23): MAE1, MDH3, MDH1, MDH2, PYC2, PYC1, PCK1, ENO2, ENO1, ERR3, ERR2, ERR1, PGK1, TDH1, TDH2, TDH3, FBA1, FBP1, PGI1, DET1, GPM2, YOR283W, GPM3
